Caption: Overview of the steps involved in the metaorganismal formation of trimethylamine-N-oxide (TMAO). The dietary precursors betaine, L-carnitine and choline are transformed by gut microbiota to trimethylamine (TMA) via different biochemical pathways (grd, bbu/cnt and cut). A few gut resident archaea are able to demethylate TMA to methane (CH4) and ammonium (NH3). The absorbed TMA is oxidized to TMAO by hepatic flavin-containing monooxygenase 3 (FMO3) and circulatory TMAO is subsequently renally cleared from the body. However, long-term high concentrations can promote cardiovascular disease (CVD) and chronic kidney disease (CKD). Various pathomechanisms are involved including foam cell formation, reduction of the reverse cholesterol transport (RCT) and endothelial inflammation via activation of nuclear factor kappa B and the inflammasome that all promote atherosclerosis; TMAO is also enhancing platelet hyperreactivity. Furthermore, it was shown to directly induce kidney fibrosis initiating a positive feedback loop resulting in TMAO accumulation in the body. For details see text
Paper: Trimethylamine-N-oxide formation, the bacterial taxa involved and intervention strategies to reduce its concentration in the human body. Ylenia Heinrich-Sanchez, et al. Ann Med. 2025 Jul 1;57(1). PMC12224733, F1
Pathway figure: Steps involved in the metaorganismal formation of trimethylamine-N-oxide (TMAO)
